MNXR130192: NADH peroxidase

Reaction: Cyclic-NADP + 2 H2O = Cyclic-NADPH + H2O2
Not balanced or not checked.
EC numbers: 1.11.1.1 (NADH peroxidase)

The same reaction in each source database:
- SABIO-RK 10972: H+ + H2O2 + Cyclic-NADPH = 2 H2O + Cyclic-NADP+
